Pathway figure: Metabolic pathway of the circadian rhythm for unigenes by KEGG annotation
Paper: Transcriptome analysis of Cymbidium sinense and its application to the identification of genes associated with floral development. Jianxia Zhang, et al. BMC Genomics. 2013;14:279-279. PMC3639151, F5
Automatic matches of the figure's words to Homo sapiens gene names (unchecked): ELF3, CRY2
